Compound: (S)-Acetoin
KEGG compound C01769
Also called: (S)-2-Acetoin; (3S)-3-Hydroxybutan-2-one

[Properties]
* Formula: C4H8O2
* Exact mass: 88.0524
* Mol weight: 88.11

[Reactions]
* (R)-Acetoin <=> (S)-Acetoin (R02949, EC 5.1.2.4)
* (S,S)-Butane-2,3-diol + NAD+ <=> (S)-Acetoin + NADH + H+ (R03707, EC 1.1.1.76)
* Diacetyl + NADH + H+ <=> (S)-Acetoin + NAD+ (R09078, EC 1.1.1.304)
* meso-2,3-Butanediol + NAD+ <=> (S)-Acetoin + NADH + H+ (R10504, EC 1.1.1.-)

[Pathways]
* Butanoate metabolism (map00650)
* Biosynthesis of secondary metabolites (map01110)

[Classification]
* Lipids > FA  Fatty acyls > FA12 Oxygenated hydrocarbons

[Comment]
* Acetoin
* (R)-Acetoin

[Cross-references]
* PubChem: 4902
* PDB-CCD: HBS[PDBj]
* NIKKAJI: J51.758E
